# GUCY1B2
Type: protein
Organism: Homo sapiens
Identifier: O75343
Protein name: Putative guanylate cyclase soluble subunit beta-2

Targets:
GUCY1B2 is a component of GUCY1A2-B2 (complex). PMID 10977868
GUCY1B2 is a component of GUCY1A3-B2 (complex). PMID 10977868